# carvone reductase
EC 1.3.99.25
Class: Oxidoreductases > Acting on the CH-CH group of donors > With unknown physiological acceptors
Systematic name: (+)-dihydrocarvone:acceptor 1,6-oxidoreductase

Reaction:
- (1) (+)-dihydrocarvone + acceptor = (-)-carvone + reduced acceptor
- (2) (-)-isodihydrocarvone + acceptor = (+)-carvone + reduced acceptor

Reactions in KEGG:
- (-)-Carvone + Reduced acceptor <=> (1R,4R)-Dihydrocarvone + Acceptor (R06373)
- (+)-(S)-Carvone + Reduced acceptor <=> (1R,4S)-Iso-dihydrocarvone + Acceptor (R06372)

Substrates:
- (+)-dihydrocarvone; acceptor; (-)-isodihydrocarvone

Products:
- (-)-carvone; reduced acceptor; (+)-carvone

Pathways:
- Limonene and pinene degradation (map00903)
- Microbial metabolism in diverse environments (map01120)

Comment:
- This enzyme participates in the carveol and dihydrocarveol degradation pathway of the Gram-positive bacterium Rhodococcus erythropolis DCL14. The enzyme has not been purified, and requires an unknown cofactor, which is different from NAD+, NADP+ or a flavin.

History:
- EC 1.3.99.25 created 2008

References:
- van der Werf MJ and Boot AM. Metabolism of carveol and dihydrocarveol in Rhodococcus erythropolis DCL14. Microbiology 146 ( Pt 5):1129-41 (2000) PMID:10832640
